One subsystem of Swainston2016 - Reconstruction of human metabolic network (Recon 2.2) (BioModels MODEL1603150001), a genome-scale metabolic model of Homo sapiens: 57 reactions and 29 genes.

1. dimethylallyltranstransferase, EC 2.5.1.1
   prenyl diphosphate(3-) + isopentenyl diphosphate(3-) → diphosphate(3-) + geranyl diphosphate(3-)  (cytoplasm)
   Genes: GGPS1 [HGNC:4249]
   Evidence: PMID 17477828, 17477829

2. geranyltranstransferase, EC 2.5.1.10
   isopentenyl diphosphate(3-) + geranyl diphosphate(3-) → diphosphate(3-) + 2-trans,6-trans-farnesyl diphosphate(3-)  (cytoplasm)
   Genes: GGPS1 [HGNC:4249]
   Evidence: PMID 17477828, 17477829

3. farnesyltranstransferase, EC 2.5.1.29
   isopentenyl diphosphate(3-) + 2-trans,6-trans-farnesyl diphosphate(3-) → diphosphate(3-) + 2-trans,6-trans,10-trans-geranylgeranyl diphosphate(3-)  (cytoplasm)
   Genes: GGPS1 [HGNC:4249]
   Evidence: PMID 17477828, 17477829

4. RE3372, EC 2.5.1.10
   prenyl diphosphate(3-) + 2-trans,6-trans-farnesyl diphosphate(3-) ⇌ diphosphate(3-) + trans,trans,cis-geranyl-geranyl-PP  (cytoplasm)
   Evidence: PMID 9054372, 9741684

5. Hydroxymethylglutaryl CoA synthase (ir), EC 4.1.3.5
   H2O + acetoacetyl-CoA(4-) + acetyl-CoA(4-) → H+ + coenzyme A(4-) + (3S)-3-hydroxy-3-methylglutaryl-CoA  (cytoplasm)
   Genes: HMGCS1 [HGNC:5007]
   Evidence: PMID 1358203
   Note: NCD New assignment: EC-2.3.3.10 EC-4.1.3.5 (created 1961, deleted 2002). Enzyme Commission Made irreversible to match KEGG data for S. aureus

6. hydroxymethylglutaryl-CoA lyase, EC 4.1.3.4
   (3S)-3-hydroxy-3-methylglutaryl-CoA → acetyl-CoA(4-) + acetoacetate  (peroxisome)
   Genes: HMGCL [HGNC:5005]
   Evidence: PMID 11111079
   Note: TV NJ added peroxisomal version - see Olivier Biochimica et Biophysica Act 1529 (2000) 89-102

7. acetyl-CoA C-acetyltransferase, mitochondrial, EC 2.3.1.9
   2 acetyl-CoA(4-) → acetoacetyl-CoA(4-) + coenzyme A(4-)  (peroxisome)
   Genes: ACAT2 [HGNC:94]
   Evidence: PMID 11108725
   Note: NCD NJ - added peroxisomal version

8. (S)-3-Hydroxy-3-methylglutaryl-CoA acetoacetyl-CoA-lyase (CoA-acetylating) Synthesis and degradation of ketone bodies / Valine, leucine and isoleucine degradation / Butanoate metabolism EC:2.3.3.10
   H+ + coenzyme A(4-) + (3S)-3-hydroxy-3-methylglutaryl-CoA ⇌ acetyl-CoA(4-) + acetoacetyl-CoA(4-) + H2O  (peroxisome)
   Genes: HMGCS1 [HGNC:5007]
   Evidence: PMID 11087424, 11108725, 1358203, 7893153

9. cytochrome P450 lanosterol 14-alpha-demethylase (NADP), EC 1.14.14.1
   3 dioxygen + 2 H+ + 3 NADPH(4-) + lanosterol → 4 H2O + 3 NADP(3-) + formate + 4,4-dimethyl-5alpha-cholesta-8,14,24-trien-3beta-ol  (cytoplasm)
   Genes: CYP4F8 [HGNC:2648]
   Evidence: PMID 10405341

10. RE3181
   2 dioxygen + lanosterol + NADPH(4-) ⇌ 2 H2O + 4,4-dimethyl-5alpha-cholesta-8,14,24-trien-3beta-ol + formate + NADP(3-)  (cytoplasm)
   Evidence: PMID 11111101

11. RE3180
   2 dioxygen + 24,25-dihydrolanosterol + NADPH(4-) ⇌ 2 H2O + 4,4-dimethylcholesta-8(9),14-dien-3beta-ol + formate + NADP(3-)  (cytoplasm)
   Evidence: PMID 11111101

12. RE3134, EC 1.3.1.70
   H+ + NADPH(4-) + 4,4-dimethylcholesta-8(9),14-dien-3beta-ol ⇌ NADP(3-) + 4,4-dimethylcholesta-8(9)-en-3beta-ol  (cytoplasm)
   Genes: TM7SF2 [HGNC:11863]
   Evidence: PMID 11111101

13. RE2407
   H+ + NADPH(4-) + lanosterol ⇌ NADP(3-) + 24,25-dihydrolanosterol  (cytoplasm)

14. RE2410, EC 1.3.1.21
   H+ + NADPH(4-) + 7-dehydrodesmosterol ⇌ NADP(3-) + desmosterol  (cytoplasm)
   Evidence: PMID 11111101

15. mevalonate kinase (atp), EC 2.7.1.36
   ATP(4-) + (R)-mevalonate → H+ + ADP(3-) + (R)-5-phosphonatomevalonate(3-)  (peroxisome)
   Genes: MVK [HGNC:7530]
   Evidence: PMID 11111079
   Note: peroxisomal version NJ

16. phosphomevalonate kinase, EC 2.7.4.2
   ATP(4-) + (R)-5-phosphonatomevalonate(3-) → ADP(3-) + (R)-5-diphosphomevalonic acid  (peroxisome)
   Genes: PMVK [HGNC:9141]
   Evidence: PMID 11111079
   Note: peroxisomal version - NJ

17. diphosphomevalonate decarboxylase, EC 4.1.1.33
   ATP(4-) + (R)-5-diphosphomevalonic acid → ADP(3-) + CO2 + isopentenyl diphosphate(3-) + phosphate  (peroxisome)
   Genes: MVD [HGNC:7529]
   Evidence: PMID 8188698
   Note: peroxisomal version - NJ

18. dimethylallyltranstransferase, EC 2.5.1.1
   prenyl diphosphate(3-) + isopentenyl diphosphate(3-) → geranyl diphosphate(3-) + diphosphate(3-)  (peroxisome)
   Genes: FDPS [HGNC:3631]
   Evidence: PMID 8188698
   Note: peroxisomal version - NJ

19. geranyltranstransferase, EC 2.5.1.10
   isopentenyl diphosphate(3-) + geranyl diphosphate(3-) → diphosphate(3-) + 2-trans,6-trans-farnesyl diphosphate(3-)  (peroxisome)
   Genes: FDPS [HGNC:3631]
   Evidence: PMID 8188698
   Note: peroxisomal version - NJ

20. isopentenyl-diphosphate D-isomerase, EC 5.3.3.2
   isopentenyl diphosphate(3-) ⇌ prenyl diphosphate(3-)  (peroxisome)
   Genes: IDI2 [HGNC:23487] or IDI1 [HGNC:5387]
   Evidence: PMID 11111079
   Note: peroxisomal version - NJ

21. cholesterol monooxygenase, EC 1.14.15.6
   H+ + NADPH(4-) + dioxygen + cholesterol → H2O + NADP(3-) + 20-hydroxycholesterol  (mitochondrion)
   Evidence: PMID 1525048
   Note: Acting on paired donors with incorporation of molecular oxygen With a reduced iron-sulfur protein as one donor, and incorporation of one atom of oxygen

22. sterol O-acyltransferase (acyl-Coenzyme A: cholesterol acyltransferase) 1
   palmitoyl-CoA(4-) + cholesterol → coenzyme A(4-) + cholesterol ester  (cytoplasm)
   Genes: SOAT1 [HGNC:11177]
   Evidence: PMID 15850387, 8407899
   Note: SOAT11 and SOAT12 are templates, customized rxns can be formed particular ester moieties. NJ

23. Farnesyl-diphosphate:farnesyl-diphosphate farnesyltransferase Biosynthesis of steroids EC:2.5.1.21
   2 2-trans,6-trans-farnesyl diphosphate(3-) ⇌ diphosphate(3-) + presqualene diphosphate(3-)  (endoplasmic reticulum)
   Genes: FDFT1 [HGNC:3629]
   Evidence: PMID 11108725, 1527001, 17180682, 7864626, 8509416

24. Presqualene diphosphate:farnesyl-diphosphate farnesyltransferase Biosynthesis of steroids EC:2.5.1.21
   H+ + NADPH(4-) + presqualene diphosphate(3-) ⇌ NADP(3-) + diphosphate(3-) + squalene  (endoplasmic reticulum)
   Genes: FDFT1 [HGNC:3629]
   Evidence: PMID 10449533, 1527001, 7864626, 8509416

25. C-3 sterol dehydrogenase (4-methylzymosterol)
   NADP(3-) + 4beta-methylzymosterol-4alpha-carboxylic acid → H+ + NADPH(4-) + 3-dehydro-4-methylzymosterol + CO2  (endoplasmic reticulum)
   Genes: NSDHL [HGNC:13398]
   Evidence: PMID 10710235, 14506130
   Note: NCD ER version NJ

26. C-4 methyl sterol oxidase
   dioxygen + NADP(3-) + 3-dehydro-4-methylzymosterol → H+ + NADPH(4-) + CO2 + zymosterol intermediate 2  (endoplasmic reticulum)
   Genes: NSDHL [HGNC:13398]
   Note: double check rxn specifics - see lit ref: Marijanovic, Molecular Endocrinology 2003 17:1715-1725 ER version NJ

27. C-14 sterol reductase, EC 1.3.1.70
   H+ + 4,4-dimethyl-5alpha-cholesta-8,14,24-trien-3beta-ol + NADPH(4-) → 14-demethyllanosterol + NADP(3-)  (endoplasmic reticulum)
   Genes: TM7SF2 [HGNC:11863]
   Evidence: PMID 16784888
   Note: NCD ER version NJ

28. C-4 sterol methyl oxidase (4,4-dimethylzymosterol)
   3 dioxygen + 3 H+ + 3 NADPH(4-) + 14-demethyllanosterol → 4 H2O + 3 NADP(3-) + 4beta-methylzymosterol-4alpha-carboxylic acid  (endoplasmic reticulum)
   Genes: MSMO1 [HGNC:10545]
   Note: EC 1.-.-.- NCD ER version NJ

29. C-3 sterol dehydrogenase (4-methylzymosterol), EC 5.3.3.1
   4beta-methylzymosterol-4alpha-carboxylic acid + NAD(1-) → H+ + 3-dehydro-4-methylzymosterol + CO2 + NADH(2-)  (endoplasmic reticulum)
   Genes: NSDHL [HGNC:13398]
   Evidence: PMID 12829805
   Note: NCD ER version NJ

30. C-4 methyl sterol oxidase
   dioxygen + 3-dehydro-4-methylzymosterol + NAD(1-) → H+ + CO2 + NADH(2-) + zymosterol intermediate 2  (endoplasmic reticulum)
   Genes: MSMO1 [HGNC:10545] or NSDHL [HGNC:13398]
   Note: double check rxn specifics - see lit ref: Marijanovic, Molecular Endocrinology 2003 17:1715-1725 ER version NJ

31. C-3 sterol keto reductase (zymosterol)
   H+ + NADPH(4-) + zymosterol intermediate 2 → NADP(3-) + zymosterol  (endoplasmic reticulum)
   Genes: HSD17B4 [HGNC:5213]
   Evidence: PMID 12829805

32. Lanosterol,NADPH:oxygen oxidoreductase (14-methyl cleaving) Biosynthesis of steroids EC:1.14.13.70
   3 dioxygen + 2 H+ + 3 NADPH(4-) + lanosterol ⇌ 4 H2O + 4,4-dimethyl-5alpha-cholesta-8,14,24-trien-3beta-ol + 3 NADP(3-) + formate  (endoplasmic reticulum)
   Genes: CYP51A1 [HGNC:2649]
   Evidence: PMID 11969204, 7946524

33. lanosterol D24-reductase Biosynthesis of steroids EC:1.3.1.72
   NADP(3-) + 5alpha-cholest-7-en-3beta-ol ⇌ H+ + NADPH(4-) + 5alpha-cholesta-7,24-dien-3beta-ol  (endoplasmic reticulum)
   Genes: DHCR24 [HGNC:2859]
   Evidence: PMID 7946524

34. 24-dehydrocholesterol reductase [Precursor]
   FADH2(2-) + 5alpha-cholesta-7,24-dien-3beta-ol → FAD + 5alpha-cholest-7-en-3beta-ol  (endoplasmic reticulum)
   Genes: CYP7A1 [HGNC:2651] or DHCR24 [HGNC:2859]
   Evidence: PMID 17984220, 19520779, 19520780
   Note: lanosterol -> cholesterol pathway FAD known to be cofactor, other details missing NJ

35. Lathosterol oxidase, EC 1.3.3.2
   dioxygen + H+ + NADPH(4-) + 5alpha-cholest-7-en-3beta-ol → cholesta-5,7-dien-3beta-ol + 2 H2O + NADP(3-)  (endoplasmic reticulum)
   Genes: SC5D [HGNC:10547] or CYP7A1 [HGNC:2651]
   Evidence: PMID 10344195
   Note: lanosterol -> cholesterol pathway NJ

36. 7-dehydrocholesterol reductase, EC 1.3.1.21
   cholesta-5,7-dien-3beta-ol + H+ + NADPH(4-) → NADP(3-) + cholesterol  (endoplasmic reticulum)
   Genes: DHCR7 [HGNC:2860]
   Evidence: PMID 15670717
   Note: lanosterol -> cholesterol pathway see paper refs Moebius et al PNAS 95:1899-1902 - check/re-check lit for more specific details (NADPH known to be cofactor - also NADH?, possibly rev?) NJ

37. sterol O-acyltransferase (acyl-Coenzyme A: cholesterol acyltransferase) 1
   cholesterol + fatty acyl-CoA → coenzyme A(4-) + cholesterol ester + 4 H+  (endoplasmic reticulum)
   Evidence: PMID 15850387, 8407899
   Note: SOAT11 and SOAT12 are templates, customized rxns can be formed particular ester moieties. NJ

38. delta24-sterol reductase Biosynthesis of steroids EC:1.3.1.72
   H+ + NADPH(4-) + zymosterol ⇌ NADP(3-) + 5alpha-cholest-8-en-3beta-ol  (endoplasmic reticulum)
   Genes: DHCR24 [HGNC:2859]
   Evidence: PMID 12162789, 9291139, 9638657

39. RE3134, EC 1.3.1.70
   H+ + NADPH(4-) + 4,4-dimethylcholesta-8(9),14-dien-3beta-ol ⇌ NADP(3-) + 4,4-dimethylcholesta-8(9)-en-3beta-ol  (endoplasmic reticulum)
   Genes: TM7SF2 [HGNC:11863]
   Evidence: PMID 11111101

40. 3-beta-hydroxysteroid-delta(8),delta(7)-isomerase, EC 5.3.3.5
   5alpha-cholest-8-en-3beta-ol → 5alpha-cholest-7-en-3beta-ol  (endoplasmic reticulum)
   Genes: EBP [HGNC:3133]
   Evidence: PMID 10391219
   Note: involved in lanosterol -> cholesterol pathway NJ

41. Lathosterol oxidase, EC 1.3.3.2
   dioxygen + H+ + NADPH(4-) + 5alpha-cholesta-7,24-dien-3beta-ol → 2 H2O + NADP(3-) + 7-dehydrodesmosterol  (endoplasmic reticulum)
   Genes: SC5D [HGNC:10547]
   Evidence: PMID 10344195
   Note: lanosterol -> cholesterol pathway NJ

42. 7-dehydrocholesterol reductase, EC 1.3.1.21
   H+ + NADPH(4-) + 7-dehydrodesmosterol → NADP(3-) + desmosterol  (endoplasmic reticulum)
   Genes: DHCR7 [HGNC:2860]
   Evidence: PMID 9465114
   Note: lanosterol -> cholesterol pathway see paper refs Moebius et al PNAS 95:1899-1902 - check/re-check lit for more specific details (NADPH known to be cofactor - also NADH?, possibly rev?) NJ

43. 24-dehydrocholesterol reductase [Precursor]
   FADH2(2-) + desmosterol → cholesterol + FAD  (endoplasmic reticulum)
   Genes: DHCR24 [HGNC:2859]
   Evidence: PMID 17984220, 19520779, 19520780
   Note: lanosterol -> cholesterol pathway FAD known to be cofactor, other details missing NJ

44. Hydroxymethylglutaryl CoA reductase (ir), EC 1.1.1.88
   2 H+ + 2 NADPH(4-) + (3S)-3-hydroxy-3-methylglutaryl-CoA → 2 NADP(3-) + coenzyme A(4-) + (R)-mevalonate  (endoplasmic reticulum)
   Genes: HMGCR [HGNC:5006]
   Evidence: PMID 2991281
   Note: NCD ER version - NJ

45. Squalene epoxidase, endoplasmic reticular (NADP), EC 1.14.99.7
   dioxygen + H+ + NADPH(4-) + squalene → H2O + NADP(3-) + (S)-2,3-epoxysqualene  (endoplasmic reticulum)
   Genes: SQLE [HGNC:11279]
   Evidence: PMID 1964954

46. lanosterol synthase, EC 5.4.99.7
   (S)-2,3-epoxysqualene → lanosterol  (endoplasmic reticulum)
   Genes: LSS [HGNC:6708]
   Evidence: PMID 17925399, 17925400, 18830876, 18830877
   Note: NCD ER version - NJ

47. Squalene synthase, EC 2.5.1.21
   H+ + NADPH(4-) + 2 2-trans,6-trans-farnesyl diphosphate(3-) → NADP(3-) + 2 diphosphate(3-) + squalene  (endoplasmic reticulum)
   Genes: FDFT1 [HGNC:3629]
   Evidence: PMID 1318747
   Note: This is a lumped reaction: Rxn 1: 2 frdp -> 2 ppi + presqualene diphosphate Rxn 2: presqualene diphosphate + NADPH -> squalene + NADP NCD ER version - NJ

48. 24-dehydrocholesterol reductase [Precursor]
   zymosterol + FADH2(2-) → FAD + 5alpha-cholest-8-en-3beta-ol  (endoplasmic reticulum)
   Genes: DHCR24 [HGNC:2859]
   Evidence: PMID 17984220, 19520779, 19520780
   Note: lanosterol -> cholesterol pathway FAD known to be cofactor, other details missing NJ

49. 3-beta-hydroxysteroid-delta(8),delta(7)-isomerase, EC 5.3.3.5
   zymosterol → 5alpha-cholesta-7,24-dien-3beta-ol  (endoplasmic reticulum)
   Genes: EBP [HGNC:3133]
   Evidence: PMID 10391219
   Note: involved in lanosterol -> cholesterol pathway NJ

50. RE2220
   dioxygen + H+ + NADH(2-) + cholesta-5,7-dien-3beta-ol → H2O + NAD(1-) + 27alpha-hydroxy-7-dehydrocholesterol  (cytoplasm)
   Evidence: PMID 11254748, 12581873

51. RE2410, EC 1.3.1.21
   H+ + NADPH(4-) + 7-dehydrodesmosterol ⇌ NADP(3-) + desmosterol  (nucleus)
   Genes: DHCR7 [HGNC:2860]
   Evidence: PMID 11111101

52. RE3129
   H+ + NADPH(4-) + desmosterol ⇌ NADP(3-) + cholesterol  (nucleus)
   Evidence: PMID 11111101

53. RE3136, EC 5.3.3.5
   5alpha-cholest-8-en-3beta-ol ⇌ 5alpha-cholest-7-en-3beta-ol  (cytoplasm)
   Genes: EBP [HGNC:3133]
   Evidence: PMID 11111101

54. esterification of cholesterol to cholesterol ester within enterocytes
   fatty acyl-CoA + cholesterol → coenzyme A(4-) + cholesterol ester + 4 H+  (cytoplasm)
   Genes: SOAT1 [HGNC:11177] or SOAT2 [HGNC:11178]
   Note: re-formation of cholesterol ester within enterocytes, then exit in chylomicrons into the lymph.

55. Hydroxymethylglutaryl CoA synthase (ir), EC 4.1.3.5
   H2O + acetyl-CoA(4-) + acetoacetyl-CoA(4-) → H+ + coenzyme A(4-) + (3S)-3-hydroxy-3-methylglutaryl-CoA  (mitochondrion)
   Genes: HMGCS2 [HGNC:5008]
   Evidence: PMID 7893153
   Note: NCD New assignment: EC-2.3.3.10 EC-4.1.3.5 (created 1961, deleted 2002). Enzyme Commission mitochondrial enzyme NJ Made irreversible to match KEGG data for S. aureus

56. Acetoacetate:CoA ligase (AMP-forming) Butanoate metabolism EC:6.2.1.16
   coenzyme A(4-) + acetoacetate + ATP(4-) → acetoacetyl-CoA(4-) + AMP(2-) + diphosphate(3-)  (mitochondrion)
   Evidence: PMID 4073493

57. hydroxymethylglutaryl-CoA lyase, EC 4.1.3.4
   (3S)-3-hydroxy-3-methylglutaryl-CoA → acetyl-CoA(4-) + acetoacetate  (mitochondrion)
   Genes: HMGCLL1 [HGNC:21359] or HMGCL [HGNC:5005]
   Evidence: PMID 11129331

Genes: ACAT2, TM7SF2, NSDHL, HSD17B4, MSMO1, DHCR24, CYP7A1, DHCR7, GGPS1, FDPS, MVD, EBP, HMGCR, HMGCS1, HMGCS2, HMGCLL1, HMGCL, IDI2, IDI1, CYP4F8, LSS, SC5D, MVK, PMVK, SOAT1, SQLE, FDFT1, CYP51A1, SOAT2

Subsystem: Cholesterol metabolism